Nobiletin
KEGG compound C10112
Also called: Hexamethoxyflavone; 5,6,7,8,3',4'-Hexamethoxyflavone

## Properties
  Formula: C21H22O8
  Exact mass: 402.1315
  Mol weight: 402.39

## Classification
  Lipids > PK  Polyketides > PK12 Flavonoids > PK1211 Flavones and Flavonols
  Phytochemical compounds > Flavonoids > Flavonoids > Flavones

## Cross-references
  CAS: 478-01-3
  PubChem: 12298
  LIPIDMAPS: LMPK12111468
  KNApSAcK: C00001076
  NIKKAJI: J12.548B
